PRPP synthesis in Arabidopsis thaliana
Subsystem of OptFlux repository model Arabidopsis_core_model, a genome-scale metabolic model of Arabidopsis thaliana. It holds 1 reaction and 4 genes.

reaction | equation | compartment | EC | gene rule | PMID
R5P diphosphokinase | Adenosine triphosphate + Ribose 5-phosphate -> H+, proton + 5-Phosphoribosyl 1-pyrophosphate + Adenosine 5-phosphate | chloroplast | 2.7.6.1 | AT2G35390 or PRS2 [AT1G32380] or PRS3 [AT1G10700] or AT2G44530 | -